Caption: Summary diagram of the proposed mechanism of action. The diagram summarizes the published data on the effects of direct current on cellular mechanisms such as AMPA and NMDA receptors, voltage-gated calcium channels (VGCC), and the sodium-potassium pump, along with their potential downstream cellular effects. The check mark indicates that the results are based on published or unpublished data. The question mark signifies a hypothetical pathway that has not yet been experimentally tested. The conclusion is that anodal direct current stimulation activates a universal protein clearance mechanism applicable to many misfolded proteins. Black dot: calcium molecule; Orange triangle: Glutamate; a-DCS: anodal DCS; VGCC: voltage-gated calcium channel; HSF1: heat shock factor −1. See text for further explanation
Paper: Multi-path direct current spinal stimulation extended survival in the SOD1-G93A model of amyotrophic lateral sclerosis. Zaghloul Ahmed, et al. Front Neurol. 2025;16(NA). PMC12241670, F11
Pathway figure: Summary diagram of the proposed mechanism of action
